Lipopolysaccharide metabolism in Escherichia coli (strain SMS-3-5 / SECEC)

Class: Bacterial outer membrane biogenesis

Member: Lipopolysaccharide core heptose(II)-phosphate phosphatase, gene ais (EcSMS35_2406), UniProt B1LLK6, EC 3.1.3.-
  Location: Periplasm
  Function: Catalyzes the dephosphorylation of heptose(II) of the outer membrane lipopolysaccharide core.
  Evidence for the pathway: by sequence model
